Thiazolidines
Homo sapiens, Comparative Toxicogenomics Database, MeSH D053778

Thiazolidines results in decreased activity of protein:
- ACHE, BCHE, CA1, CA2 (PMID 28544359)

Thiazolidines analog results in decreased activity of protein:
- ACP1, PTPN1, PTPN2 (PMID 24287560)

Interactions in context:
- Thiazolidines analog inhibits the reaction [ACP1 protein results in increased hydrolysis of nitrophenylphosphate] (PMID 24287560)
- Thiazolidines analog inhibits the reaction [PTPN1 protein results in increased hydrolysis of nitrophenylphosphate] (PMID 24287560)
- Thiazolidines analog inhibits the reaction [PTPN2 protein results in increased hydrolysis of nitrophenylphosphate] (PMID 24287560)
